Nerve Growth Factors
Rattus norvegicus, Comparative Toxicogenomics Database, MeSH D009414

Nerve Growth Factors deficiency results in increased activity of protein:
- Casp3 (PMID 10428045)

Nerve Growth Factors deficiency results in increased expression of mRNA:
- Pawr (PMID 10428045)

Nerve Growth Factors deficiency results in increased expression of protein:
- Pawr (PMID 10428045)

Interactions in context:
- PAWR protein promotes the reaction [Nerve Growth Factors deficiency results in increased activity of CASP3 protein] (PMID 10428045)
- alpha-Tocopherol inhibits the reaction [Nerve Growth Factors deficiency results in increased expression of PAWR mRNA] (PMID 10428045)
- alpha-Tocopherol inhibits the reaction [Nerve Growth Factors deficiency results in increased expression of PAWR protein] (PMID 10428045)
- Estradiol inhibits the reaction [Nerve Growth Factors deficiency results in increased expression of PAWR mRNA] (PMID 10428045)
- Estradiol inhibits the reaction [Nerve Growth Factors deficiency results in increased expression of PAWR protein] (PMID 10428045)
- Uric Acid inhibits the reaction [Nerve Growth Factors deficiency results in increased expression of PAWR mRNA] (PMID 10428045)
- Uric Acid inhibits the reaction [Nerve Growth Factors deficiency results in increased expression of PAWR protein] (PMID 10428045)

Effects on cell and tissue processes:
- alpha-Tocopherol inhibits the reaction [Nerve Growth Factors deficiency results in increased lipid oxidation], in Hippocampus, Neurons, Cells, Cultured (PMID 10428045)
- alpha-Tocopherol inhibits the reaction [[Nerve Growth Factors deficiency results in increased lipid oxidation] which results in increased abundance of Thiobarbituric Acid Reactive Substances], in Hippocampus, Neurons, Cells, Cultured (PMID 10428045)
- Estradiol inhibits the reaction [Nerve Growth Factors deficiency results in increased lipid oxidation], in Hippocampus, Neurons, Cells, Cultured (PMID 10428045)
- Estradiol inhibits the reaction [[Nerve Growth Factors deficiency results in increased lipid oxidation] which results in increased abundance of Thiobarbituric Acid Reactive Substances], in Hippocampus, Neurons, Cells, Cultured (PMID 10428045)
- Nerve Growth Factors deficiency results in increased lipid oxidation, in Hippocampus, Neurons, Cells, Cultured (PMID 10428045)
- [Nerve Growth Factors deficiency results in increased lipid oxidation] which results in increased abundance of Thiobarbituric Acid Reactive Substances, in Hippocampus, Neurons, Cells, Cultured (PMID 10428045)
- Uric Acid inhibits the reaction [Nerve Growth Factors deficiency results in increased lipid oxidation], in Hippocampus, Neurons, Cells, Cultured (PMID 10428045)
- Uric Acid inhibits the reaction [[Nerve Growth Factors deficiency results in increased lipid oxidation] which results in increased abundance of Thiobarbituric Acid Reactive Substances], in Hippocampus, Neurons, Cells, Cultured (PMID 10428045)
- Nerve Growth Factors deficiency results in increased positive regulation of apoptotic DNA fragmentation, in Hippocampus, Neurons, Cells, Cultured (PMID 10428045)
- alpha-Tocopherol inhibits the reaction [Nerve Growth Factors deficiency results in decreased positive regulation of mitochondrial membrane potential], in Hippocampus, Neurons, Cells, Cultured (PMID 10428045)
- Estradiol inhibits the reaction [Nerve Growth Factors deficiency results in decreased positive regulation of mitochondrial membrane potential], in Hippocampus, Neurons, Cells, Cultured (PMID 10428045)
- Nerve Growth Factors deficiency results in decreased positive regulation of mitochondrial membrane potential, in Hippocampus, Neurons, Cells, Cultured (PMID 10428045)
- PAWR protein promotes the reaction [Nerve Growth Factors deficiency results in decreased positive regulation of mitochondrial membrane potential], in Hippocampus, Neurons, Cells, Cultured (PMID 10428045)
- Uric Acid inhibits the reaction [Nerve Growth Factors deficiency results in decreased positive regulation of mitochondrial membrane potential], in Hippocampus, Neurons, Cells, Cultured (PMID 10428045)
- alpha-Tocopherol inhibits the reaction [Nerve Growth Factors deficiency results in increased positive regulation of neuron apoptotic process], in Hippocampus, Neurons, Cells, Cultured (PMID 10428045)
- Estradiol inhibits the reaction [Nerve Growth Factors deficiency results in increased positive regulation of neuron apoptotic process], in Hippocampus, Neurons, Cells, Cultured (PMID 10428045)
- Nerve Growth Factors deficiency results in increased positive regulation of neuron apoptotic process, in Hippocampus, Neurons, Cells, Cultured (PMID 10428045)
- PAWR protein promotes the reaction [Nerve Growth Factors deficiency results in increased positive regulation of neuron apoptotic process], in Hippocampus, Neurons, Cells, Cultured (PMID 10428045)
- Uric Acid inhibits the reaction [Nerve Growth Factors deficiency results in increased positive regulation of neuron apoptotic process], in Hippocampus, Neurons, Cells, Cultured (PMID 10428045)
- alpha-Tocopherol inhibits the reaction [Nerve Growth Factors deficiency results in increased positive regulation of reactive oxygen species biosynthetic process], in Hippocampus, Neurons, Cells, Cultured (PMID 10428045)
- Estradiol inhibits the reaction [Nerve Growth Factors deficiency results in increased positive regulation of reactive oxygen species biosynthetic process], in Hippocampus, Neurons, Cells, Cultured (PMID 10428045)
- Nerve Growth Factors deficiency results in increased positive regulation of reactive oxygen species biosynthetic process, in Hippocampus, Neurons, Cells, Cultured (PMID 10428045)
- PAWR protein promotes the reaction [Nerve Growth Factors deficiency results in increased positive regulation of reactive oxygen species biosynthetic process], in Hippocampus, Neurons, Cells, Cultured (PMID 10428045)
- Uric Acid inhibits the reaction [Nerve Growth Factors deficiency results in increased positive regulation of reactive oxygen species biosynthetic process], in Hippocampus, Neurons, Cells, Cultured (PMID 10428045)
